Reaction: UDP + H(+) + glucosyl-oleandomycin = oleandomycin + UDP-alpha-D-glucose
Mass and charge balanced.

The same reaction in each source database:
- MetaCyc: UDP-alpha-D-glucose + oleandomycin => glucosyl-oleandomycin + UDP + H+
- ModelSEED: UDP-glucose + Romicil = UDP + glucosyl-oleandomycin

Names: oleandomycin glucosyltranferase; RXN-12919.c
EC numbers: 2.4.1; 2.4.1.-
Source identifiers: MetaCyc RXN-12919, ModelSEED rxn23249
MetaNetX MNXR143838
